EGF and PDGF signalling in leiomyoma formation through MAPK pathway
Growth factors and myometrium: biological effects in uterine fibroid and possible clinical implications. Pasquapina Ciarmela, et al. Hum Reprod Update. 2011 Nov;17(6):772-790. PMC3191937, F2

EGF and PDGF signalling in leiomyoma formation through MAPK pathway. NADPH oxidase-derived ROS have been shown to be a critical component of the MAPK pathway of EGF and PDGF signalling in leiomyoma smooth muscle cell proliferation. ROS, reactive oxygen species.

Candidate Homo sapiens genes, from OCR of the figure and alias matching: PDGFA, PDGFB, PDGFC, PDGFD, EGF, DECR1, MAPK1
